SPC25: innate immunity interactions
Curated in InnateDB. Organism: Homo sapiens.

- SPC25 interacts with PRDM1 (physical association; SPC25 dna). chromatin immunoprecipitation assay, B cell, plasmacytoma cell line, PMID 20421211
- ZWINT interacts with SPC25 (physical association). affinity chromatography technology, PMID 20360068; anti tag coimmunoprecipitation, epithelial cell, embryonic kidney cell line, PMID 26186194